Irbesartan
Canis lupus familiaris, Comparative Toxicogenomics Database, MeSH D000077405

Effects on cell and tissue processes:
- Hydrochlorothiazide promotes the reaction [Irbesartan results in decreased regulation of blood pressure], in Cardiovascular System (PMID 16306814)
- Irbesartan results in decreased regulation of blood pressure, in Cardiovascular System (PMID 16306814)
- Irbesartan inhibits the reaction [15-Hydroxy-11 alpha,9 alpha-(epoxymethano)prosta-5,13-dienoic Acid results in increased vasoconstriction], in Coronary Vessels (PMID 10604953)
- Irbesartan inhibits the reaction [Dinoprost results in increased vasoconstriction], in Coronary Vessels (PMID 10604953)
